# Procyclidine (INN)
KEGG drug D08425

Properties:
  Formula: C19H29NO
  Exact mass: 287.2249
  Mol weight: 287.44

Efficacy:
  Antiparkinsonian, Muscarinic acetylcholine receptor antagonist

Pathways of the targets:
  Neuroactive ligand-receptor interaction (hsa04080)
  Cholinergic synapse (hsa04725)

Class:
  Neuropsychiatric agent
  DG01491  Muscarinic cholinergic receptor antagonist
  DG01745  Anticholinergic antiparkinson agent

Classification:
  Anatomical Therapeutic Chemical (ATC) classification > N NERVOUS SYSTEM > N04 ANTI-PARKINSON DRUGS > N04A ANTICHOLINERGIC AGENTS > N04AA Tertiary amines > N04AA04 Procyclidine
  Drug groups > Neuropsychiatric agent > DG01491  Muscarinic cholinergic receptor antagonist > DG01745  Anticholinergic antiparkinson agent > DG00854  Procyclidine
  Target-based classification of drugs > G Protein-coupled receptors > Rhodopsin family > Acetylcholine (muscarinic) > CHRM

Comment:
  Same as: C07378
  ATC code: N04AA04
  Chemical structure group: DG00854

Cross-references:
  CAS: 77-37-2
  PubChem: 96025111
  ChEBI: 8448
  LigandBox: D08425
  NIKKAJI: J4.199H
